beta(1)-AR receptosome (ADRB1-SAP97-AKAP79-PRKAR2A)

Organism: Homo sapiens

Subunits:
Beta-1 adrenergic receptor (ADRB1, UniProt P08588). Beta-adrenergic receptors mediate the catecholamine- induced activation of adenylate cyclase through the action of G proteins. This receptor binds epinephrine and norepinephrine with approximately equal affinity
A-kinase anchor protein 5 (AKAP5, UniProt P24588). May anchor the PKA protein to cytoskeletal and/or organelle-associated proteins, targeting the signal carried by cAMP to specific intracellular effectors. Association with to the beta2-adrenergic receptor (beta2-AR) not only regulates beta2-AR signaling pathway, but also the activation by PKA by switching off the beta2-AR signaling cascade
Disks large homolog 1 (DLG1, UniProt Q12959)
cAMP-dependent protein kinase type II-alpha regulatory subunit (PRKAR2A, UniProt P13861). Type II regulatory chains mediate membrane association by binding to anchoring proteins, including the MAP2 kinase